Decrease, Fatty acid β-oxidation leads to Increase, lipid accumulation
Key event relationship 3828, AOP-Wiki
Upstream event: Decrease, Fatty acid β-oxidation
Downstream event: Increase, lipid accumulation

Part of:
- Binding and activation of AhR/PPARγ lead to lipid metabolism disorders (AOP 646)